TLX: A Master Regulator for Neural Stem Cell Maintenance and Neurogenesis
TLX: A Master Regulator for Neural Stem Cell Maintenance and Neurogenesis. Mohammed M. Islam, et al. Biochim Biophys Acta. ;1849(2):210-216. PMC4265312, F2

A. A schematic diagram depicting the basic structure of TLX. DBD, DNA-binding domain; LBD, ligand-binding domain. B. A TLX-centric overview of gene expression, protein interaction, target regulation, and biological functions.

Possible Homo sapiens genes, matched automatically to the figure's text: IL16, SOX2, BCL11A, ASCL1, WNT7A, BMP4, POU5F1, PTEN, PAX2
